MNXR186564: reaction in the MetaNetX namespace

Reaction: AMP + Long-Chain-Acyl-ACPs = ACP + a long-chain fatty-acyl adenylate ester
Not balanced or not checked.

The same reaction in each source database:
- ModelSEED rxn45893: ACP + Long-chain-fatty-acyl-AMPs = AMP + H+ + Long-Chain-Acyl-ACPs
